Pathway figure: Therapeutic Efficacy of Variable Biological Effectiveness of Proton Therapy in U-CH2 and MUG-Chor1 Human Chordoma Cell Death
Paper: Therapeutic Efficacy of Variable Biological Effectiveness of Proton Therapy in U-CH2 and MUG-Chor1 Human Chordoma Cell Death. Prerna Singh, et al. Cancers (Basel). 2021 Dec;13(23):6115. PMC8656796, F5
Candidate Homo sapiens genes, from OCR of the figure and alias matching: CD4, TNFSF4, TRAF2, TRAF5, TRAF3, TNFRSF4, JUN

Caption: Identification of novel OX-40 check point signaling pathway in U-CH2 chordoma cells treated with end of Bragg peak proton radiation. Phosphorylation (p) of Ikb kinase tightly inhibits NFkB activation and its downstream adverse effects.
